MNXR203430: reaction in the MetaNetX namespace

Reaction: (9Z)-octadecenoyl-CoA (MNXM1364155) + tetracosan-1-ol (MNXM33010) = CoA (MNXM727276) + 1-O-tetracosyl (9Z)-octadecenoate (MNXM817447)
Mass and charge balanced.

The same reaction in each source database:
- Rhea 81791: tetracosan-1-ol + (9Z)-octadecenoyl-CoA = 1-O-tetracosyl (9Z)-octadecenoate + CoA
